Pathway figure: CYTOKINES, INFLAMMATION AND COLON CANCER
Paper: CYTOKINES, INFLAMMATION AND COLON CANCER. Lidija Klampfer. Curr Cancer Drug Targets. ;11(4):451-464. PMC3540985, F1
Possible Homo sapiens genes, matched automatically to the figure's text: TLR4, MYD88, TRAF6, RELA

Caption: Binding of TNFα (or IL-1β) to their respective receptors triggers canonical NF-κB signaling. Signaling is initiated by activation of an IκB kinase (IKK) complex consisting of catalytic kinase subunits (IKKα and/or IKKβ) and the regulatory scaffold protein IKKγ. IKK-mediated phosphorylation results in proteasomal degradation of the IκB inhibitor enabling the active NFκB transcription factor subunits to translocate to the nucleus and induce target gene expression. One of the target genes is IκBα gene itself, which re-sequesters NFκB subunits and terminates transcriptional activity, unless a persistent activation signal is present. NF-κB is activated also through TLR signaling via Myd88 dependent pathway. Receptor induced association of MyD88 with the TIR domain allows the formation of a complex, including IRAK1 and TRAF6, resulting in activation of TAK1, which phosphorylates and activates IKKβ. TLR3 can also induce NFκB in a MyD88 independent manner (not shown).
